Model for the regulation of the Hippo pathway by Vgll3 and Akap11
Transcription Profiles of Age-at-Maturity-Associated Genes Suggest Cell Fate Commitment Regulation as a Key Factor in the Atlantic Salmon Maturation Process. Johanna Kurko, et al. G3 (Bethesda). 2020 Jan;10(1):235-246. PMC6945027, F5

A model for the regulation of the Hippo pathway by Vgll3 and Akap11. By binding to Tead transcription factors, our results suggest that Vgll3 induces expression of Arhgap6 (rho GTPase-activating protein 6) either directly or via other signaling partners. Arhgap6 inhibits RhoA (the Rho family GTPase) activity and thus causes actin fiber depolymerization, which further leads into Lats1/2 activation. Lats kinases phosphorylate the Yap/Taz complex excluding it from the nucleus and causing it to be degraded in the cytoplasm. In addition, PKA (protein kinase A) assisted by Akap11 stimulates Hippo signaling by both inducing and responding to actin depolymerization by activating Lats1/2 kinases either indirectly via RhoA inhibition or directly, respectively. Inactivation of Yap/Taz results in endothelial or epithelial cells to have growth arrest or apoptosis and mesenchymal stem cells (MSCs) to differentiate into chondrocytes or adipocytes. Instead, when the Hippo pathway is inactivated by actin polymerization, Yap/Taz accumulates in the nucleus, binds Teads and induces gene transcription leading to cell growth, proliferation and migration, and osteocyte differentiation. Yap can regulate its own activation via negative feedback loop by upregulating at least Arhgap18 and Arghap29 which suppress RhoA activity. Based on the results of the current study and ; ; ; ; ; ; . * Correlation of vgll3a mRNA expression with that of arhgap6e and akap11a (positive), and yap1 (negative). ° Correlation of akap11a mRNA expression with that of vgll3a (positive), and lats1a and yap1 (negative).

Possible Homo sapiens genes, matched automatically to the figure's text: ARHGAP6, ARHGAP18, ARHGAP29, RHOA, AKAP11, LATS1, LATS2, VGLL3, TEAD1, TEAD2, TEAD4, TEAD3
